A biochemical reaction

Equation:
(11Z,14Z)-Icosadienoyl-CoA + Reduced acceptor + Oxygen <=> (5Z,11Z,14Z)-Icosa-5,11,14-trienoyl-CoA + Acceptor + 2 H2O

Compounds:
  H2O (C00001, H2O)
  Oxygen (C00007, O2)
  Acceptor (C00028)
  Reduced acceptor (C00030)
  (11Z,14Z)-Icosadienoyl-CoA (C16180, C41H70N7O17P3S)
  (5Z,11Z,14Z)-Icosa-5,11,14-trienoyl-CoA (C21082, C41H68N7O17P3S)

Substrate-product pairs:
  (11Z,14Z)-Icosadienoyl-CoA / (5Z,11Z,14Z)-Icosa-5,11,14-trienoyl-CoA (RC00917)

This reaction is (11Z,14Z)-icosadienoyl-CoA,acceptor:oxygen oxidoreductase (5,6 cis-dehydrogenating).
KEGG reaction R11057

Enzymes:
  acyl-CoA 5-desaturase (EC 1.14.19.37)

Cross-references:
  RHEA: 42163
